One subsystem of iECW_1372, a genome-scale metabolic model of Escherichia coli W: 1 reaction and 5 genes.

reaction | equation | compartment | EC | gene rule | PMID
Phenylacetyl-CoA oxygenase/reductase | Hydrogen + O2 + Phenylacetyl-CoA → 1,2-Dihydroxy-1,2-dihydrophenylacetyl-CoA | cytosol | - | yehT and yehR and yehU and yehS and mlrA | -

Subsystem: Phenylalanine Metabolism